7-cyano-7-deazaguanine biosynthesis in Rhizobium johnstonii (strain DSM 114642 / LMG 32736 / 3841) (Rhizobium leguminosarum bv. viciae)

Class: Purine metabolism

Member: 7-cyano-7-deazaguanine synthase, gene queC (RL4254), UniProt Q1MBE0, EC 6.3.4.20
  7-carboxy-7-carbaguanine + NH4(+) + 2 ATP => 7-cyano-7-carbaguanine + 2 AMP + 2 diphosphate + 2 H(+) [RHEA:27982]
  7-carboxy-7-carbaguanine + ATP + H(+) => 7-carboxyadenylyl-7-carbaguanine + diphosphate [RHEA:85175]
  7-carboxyadenylyl-7-carbaguanine + NH4(+) => 7-amido-7-carbaguanine + AMP + 2 H(+) [RHEA:85179]
  7-amido-7-carbaguanine + ATP => 7-iminomethyladenylyl-7-carbaguanine + diphosphate [RHEA:85183]
  7-iminomethyladenylyl-7-carbaguanine => 7-cyano-7-carbaguanine + AMP + H(+) [RHEA:85187]
  Cofactors: Zn(2+)
  Function: Catalyzes the ATP-dependent conversion of 7-carboxy-7-deazaguanine (CDG) to 7-cyano-7-deazaguanine (preQ(0)).
  Evidence for the pathway: by sequence model
